Sisomicin (USAN/INN)
KEGG drug D02544

Properties
  Formula: C19H37N5O7
  Exact mass: 447.2693
  Mol weight: 447.53
  Source: Micromonospora inyoensis

Efficacy
  Antibacterial, Protein biosynthesis inhibitor

Targets
  30S ribosomal subunit

Pathways of the targets
  Ribosome (ko03010)

Class
  Antibacterial
  DG01447  Aminoglycoside antibiotic

Classification
  Anatomical Therapeutic Chemical (ATC) classification > J ANTIINFECTIVES FOR SYSTEMIC USE > J01 ANTIBACTERIALS FOR SYSTEMIC USE > J01G AMINOGLYCOSIDE ANTIBACTERIALS > J01GB Other aminoglycosides > J01GB08 Sisomicin
  Drug groups > Antibacterial > DG01447  Aminoglycoside antibiotic > DG00610  Sisomicin
  Antimicrobials > Antibacterials > Protein biosynthesis inhibitor > Aminoglycoside

Comment
  Same as: C00494
  ATC code: J01GB08
  Chemical structure group: DG00610

Cross-references
  CAS: 32385-11-8
  PubChem: 17396715
  ChEBI: 9169
  PDB-CCD: SIS[PDBj]
  LigandBox: D02544
  NIKKAJI: J342.544D
